MNXR197706: Acetoacetyl CoA reductase

Reaction: acetoacetyl-CoA + H(+) + NADPH = (3R)-3-hydroxybutanoyl-CoA + NADP(+)
Mass and charge balanced.
Compounds:
- acetoacetyl-CoA (MNXM1103802; chebi:57286), C25H36N7O18P3S, charge -4, SMILES CC(=O)CC(=O)SCCNC(=O)CCNC(=O)[C@H](O)C(C)(C)COP(=O)([O-])OP(=O)([O-])OC[C@H]1O[C@@H](N2C=NC3=C2N=CN=C3N)[C@H](O)[C@@H]1OP(=O)([O-])[O-]
- H(+) (MNXM1; mnx:PROTON), H, charge 1, SMILES [H+]
- NADPH (MNXM738702; chebi:57783), C21H26N7O17P3, charge -4, SMILES NC(=O)C1=CN([C@@H]2O[C@H](COP(=O)([O-])OP(=O)([O-])OC[C@H]3O[C@@H](N4C=NC5=C4N=CN=C5N)[C@H](OP(=O)([O-])[O-])[C@@H]3O)[C@@H](O)[C@H]2O)C=CC1
- (3R)-3-hydroxybutanoyl-CoA (MNXM1364140; chebi:57315), C25H38N7O18P3S, charge -4, SMILES C[C@@H](O)CC(=O)SCCNC(=O)CCNC(=O)[C@H](O)C(C)(C)COP(=O)([O-])OP(=O)([O-])OC[C@H]1O[C@@H](N2C=NC3=C2N=CN=C3N)[C@H](O)[C@@H]1OP(=O)([O-])[O-]
- NADP(+) (MNXM5; chebi:58349), C21H25N7O17P3, charge -3, SMILES NC(=O)C1=CC=C[N+]([C@@H]2O[C@H](COP(=O)([O-])OP(=O)([O-])OC[C@H]3O[C@@H](N4C=NC5=C4N=CN=C5N)[C@H](OP(=O)([O-])[O-])[C@@H]3O)[C@@H](O)[C@H]2O)=C1
EC numbers: 1.1.1.36 (acetoacetyl-CoA reductase)

The same reaction in each source database:
- BiGG AACOAR_syn (Acetoacetyl CoA reductase): Nicotinamide adenine dinucleotide phosphate + (R)-3-Hydroxybutyryl-CoA = Acetoacetyl-CoA + H+ + Nicotinamide adenine dinucleotide phosphate - reduced
- KEGG R01977 ((R)-3-hydroxybutanoyl-CoA:NADP+ oxidoreductase): (R)-3-Hydroxybutanoyl-CoA + NADP+ <=> Acetoacetyl-CoA + NADPH + H+
- MetaCyc RXN-5901: (3R)-3-hydroxybutanoyl-CoA + NADP+ <= acetoacetyl-CoA + NADPH + H+
- Rhea 45796: (3R)-3-hydroxybutanoyl-CoA + NADP(+) = acetoacetyl-CoA + NADPH + H(+)
- ModelSEED rxn01453 ((R)-3-Hydroxybutanoyl-CoA:NADP+ oxidoreductase; R01977): NADP + (R)-3-Hydroxybutanoyl-CoA = NADPH + H+ + Acetoacetyl-CoA
- VMH 3HBCOAOX: Nicotinamide adenine dinucleotide phosphate + (R)-3-hydroxybutanoyl-CoA(4-) => Nicotinamide adenine dinucleotide phosphate - reduced + h + Acetoacetyl-CoA
